MNXR121331: reaction in the MetaNetX namespace

Reaction: D-alanine + H(+) + ATP = diphosphate + D-alanyl-5'-AMP
Mass and charge balanced.
Compounds:
- D-alanine (MNXM1105731; chebi:57416), C3H7NO2, charge 0, SMILES C[C@@H]([NH3+])C(=O)[O-]
- H(+) (MNXM1; mnx:PROTON), H, charge 1, SMILES [H+]
- ATP (MNXM3; chebi:30616), C10H12N5O13P3, charge -4, SMILES NC1=NC=NC2=C1N=CN2[C@@H]1O[C@H](COP(=O)([O-])OP(=O)([O-])OP(=O)([O-])[O-])[C@@H](O)[C@H]1O
- diphosphate (MNXM11; chebi:33019), HO7P2, charge -3, SMILES [H]OP(=O)([O-])OP(=O)([O-])[O-]
- D-alanyl-5'-AMP (MNXM164704; chebi:138619), C13H19N6O8P, charge 0, SMILES C[C@@H]([NH3+])C(=O)OP(=O)([O-])OC[C@H]1O[C@@H](N2C=NC3=C2N=CN=C3N)[C@H](O)[C@@H]1O

The same reaction in each source database:
- MetaCyc RXN-18011: D-alanine + ATP + H+ => (D-alanyl)adenylate + diphosphate
- Rhea 55136: D-alanine + ATP + H(+) = D-alanyl-5'-AMP + diphosphate
- ModelSEED rxn42087: ATP + D-Alanine = PPi + (D-alanyl)adenylate
